Transport systems of one family in the Transporter Classification Database (Oxidoreduction-driven transporters).

Ubiquinol:cytochrome c oxidoreductase Bacteria; eukaryotic mitochondria Cytochrome bc1 complex of Paracoccus denitrificans
Substrates: hydron
Proteins: petA (P05417) - Ubiquinol-cytochrome c reductase iron-sulfur subunit - Paracoccus denitrificans; petB (P05418) - Cytochrome b - Paracoccus denitrificans; petC (P13627) - Cytochrome c1 - Paracoccus denitrificans
Structures: 2YIU
PMIDs: 2820981, 7601123

Proton pumping cytochrome bc1 complex of 3 dissimilar subunits, PetABC. The pathway of transmembrane electron transfer has been determined and compared with that of the B6f complex from the same organism which is strikingly different (Bhaduri et al. 2017).
Example: Bacteria Proteobacteria Cytochrome bc1 Complex of Rhodobacter capsulatus Cytochrome b, PetB, of 437 aas and 10 TMSs in a 5 + 5 TMS arrangement (P0CY47) Cytochrome c1, PetA, of 279 aas and 2 TMSs, N- and C-terminal (D5ANZ4) Iron-sulfur subunit of 191 aas and 1 TMS (P0CY48)
Substrates: proton
Proteins: petB (P0CY47) - Cytochrome b - Rhodobacter capsulatus (Rhodopseudomonas capsulata) - 10 TMS - Cell membrane / Multi-pass membrane protein; petC (D5ANZ4) - Cytochrome c1 - Rhodobacter capsulatus (strain ATCC BAA-309 / NBRC 16581 / SB1003) - 2 TMS - Cell membrane / Single-pass membrane protein; petA (P0CY48) - Ubiquinol-cytochrome c reductase iron-sulfur subunit - Rhodobacter capsulatus (Rhodopseudomonas capsulata) - 1 TMS - Cell membrane / Single-pass membrane protein
Structures: 1ZRT

Ubiquinol:cytochrome c oxidoreductaseBacteria; eukaryotic mitochondriaCytochrome bc1 complex of Bos taurus
Substrates: hydron
Proteins: MT-CYB (P00157) - Cytochrome b - Bos taurus (Bovine) - 9 TMS - Mitochondrion inner membrane / Multi-pass membrane protein; UQCRFS1 (P13272) - Cytochrome b-c1 complex subunit Rieske, mitochondrial - Bos taurus (Bovine) - 1 TMS - Mitochondrion inner membrane; CYC1 (P00125) - Cytochrome c1, heme protein, mitochondrial - Bos taurus (Bovine) - 2 TMS
Structures: 1BCC, 1BE3, 1BGY, 1L0L, 1L0N, 1NTK, 1NTM, 1NTZ, 1NU1, 1PP9, 1PPJ, 1QCR, 1RIE, 1SQB, 1SQP, 1SQQ, 1SQV, 1SQX, 2A06, 2BCC, 2FYU, 3BCC, 2YBB, 4D6T, 4D6U, 5GPN, 5KLV, 5LUF, 5NMI, 5OKD, 6FO0, 6FO2, 6FO6, 6HAW, 6NHG, 6XVF
PMIDs: 2157409, 8386158, 2996928, 3036596, 8736555, 9204897, 9651245, 12269811, 15312779, 16024040, 16924113, 7120390, 1901092

Proton-translocating cytochrome bc1/Rieske complex. Trophozoites of P. falciparum are inhibited by inhibitors such as atovaquone, buparvaquone and decoquinate (Meier et al. 2018).
Example: Eukaryota Apicomplexa Cytbc1 complex of Plasmodium falciparum Cytb of 376 aas and 9 TMSs cytc1 of 394 aas and 2 TMSsd Rieske of 355 aas and 1 or 2 TMSs
Substrates: hydron
Proteins: MT-CYB (Q02768) - Cytochrome b - Plasmodium falciparum - 9 TMS - Mitochondrion inner membrane / Multi-pass membrane protein; W7JZV2 - Cytochrome c1 - Plasmodium falciparum (isolate NF54) - 1 TMS; W7JL23 - Cytochrome b-c1 complex subunit Rieske - Plasmodium falciparum (isolate NF54) - 2 TMS

Ubiquinol:cytochrome c oxidoreductaseBacteria; eukaryotic mitochondriaCytochrome bc1 complex of Saccharomyces cerevisiae
Substrates: hydron
Proteins: COB (P00163) - Cytochrome b - Saccharomyces cerevisiae (strain ATCC 204508 / S288c) (Baker's yeast) - 9 TMS - Mitochondrion inner membrane / Multi-pass membrane protein; CYT1 (P07143) - Cytochrome c1, heme protein, mitochondrial - Saccharomyces cerevisiae (strain ATCC 204508 / S288c) (Baker's yeast) - 2 TMS - Mitochondrion inner membrane / Single-pass membrane protein / Intermembrane side; RIP1 (P08067) - Cytochrome b-c1 complex subunit Rieske, mitochondrial - Saccharomyces cerevisiae (strain ATCC 204508 / S288c) (Baker's yeast) - 1 TMS - Mitochondrion
Structures: 1EZV, 1KB9, 1KYO, 1P84, 2IBZ, 3CX5, 3CXH, 4PD4, 6GIQ, 6HU9, 6T0B, 6T15, 6YMX
PMIDs: 6253454, 6383504, 7737175, 9872396, 7004642, 7034963, 2551731, 10873857, 11880631, 6092058, 9133743, 9169874, 14562106, 3036836, 2645276, 9169868, 17322287, 1657998, 2538628

Protein: QHS67031.1

Protein: WYX07093.1

Protein: KAL6785055.1

Menaquinone:cytochrome c oxidoreductaseBacteriaCytochrome bc1 complex of Bacillus subtilis
Substrates: hydron
Proteins: qcrA (P46911) - Menaquinol:cytochrome c reductase iron-sulfur subunit - Bacillus subtilis (strain 168) - 1 TMS - Mitochondrion inner membrane / Single-pass membrane protein / Intermembrane side; qcrB (P46912) - Menaquinol:cytochrome c reductase cytochrome b subunit - Bacillus subtilis (strain 168) - 4 TMS - Cell membrane / Multi-pass membrane protein; qcrC (P46913) - Menaquinol:cytochrome c reductase cytochrome c subunit - Bacillus subtilis (strain 168) - 3 TMS - Cell membrane / Multi-pass membrane protein
PMIDs: 7592464, 8760912, 9384377, 9535866

Plastoquinol:plastocyanine reductaseEukaryotic chloroplasts; blue-green bacteria; Gram-positive bacteriaCytochrome b6f complex of Synechocystis PCC6803
Substrates: hydron
Proteins: petA (P26287) - Cytochrome f - Synechocystis sp. (strain ATCC 27184 / PCC 6803 / Kazusa) - 2 TMS - Cellular thylakoid membrane / Single-pass membrane protein; petC1 (P26290) - Cytochrome b6-f complex iron-sulfur subunit 1 - Synechocystis sp. (strain ATCC 27184 / PCC 6803 / Kazusa) - 1 TMS - Cellular thylakoid membrane / Single-pass membrane protein; petC2 (P74714) - Cytochrome b6-f complex iron-sulfur subunit 2 - Synechocystis sp. (strain ATCC 27184 / PCC 6803 / Kazusa) - 1 TMS - Cellular thylakoid membrane / Single-pass membrane protein
PMIDs: 1907512, 8905231

Cytochrome b6f complex, PetB, PetC, PetD, PetM, Hcf164. The dimeric photosynthetic cytochrome b6f complex, a 16-mer of eight distinct subunits and 26 transmembrane helices, catalyzes transmembrane proton-coupled electron transfer for energy storage. Using a 2.5 Å crystal structure of the dimeric complex, Hasan and Cramer 2014 identified 23 distinct lipid-binding sites per monomer. Annular lipids provide a connection for super-complex formation with the photosystem-I reaction center and the LHCII kinase for transmembrane signaling. Internal lipids mediate crosslinking to stabilize the domain-swapped iron-sulfur protein subunit, dielectric heterogeneity within intermonomer and intramonomer electron transfer pathways, and dimer stabilization through lipid-mediated intermonomer interactions. In the cytochrome b6f complex with the quinol analog, stigmatellin, which partitions in the Qp portal of the bc1 complex, but not of b6f, the Qp portal is partially occluded in the b6f complex relative to bc1. Occlusion of the Qp portal is attributed to the presence of the chlorophyll phytyl tail, which increases the quinone residence time within the Qp portal and is inferred to be a cause of enhanced superoxide production (Hasan et al. 2014). PetD subunit integration into the thylakoid membrane is a post-translational and an SRP-dependent process that requires the formation of a cpSRP-cpFtsY-ALB3-PetD complex (Króliczewski et al. 2017). The b6f complex plays a role in trans-membrane signal transduction from reductant. The effect of the p-side of the electron transport chain on the regulation of light energy to the two photosystems by trans-side phosphorylation of the light-harvesting chlorophyll protein has been discussed (Cramer 2018). The cryo-EM structure of the spinach cytochrome b6 f complex has been solved at 3.6 A resolution (Malone et al. 2019). The cytb6f complex links electron transfer between photosystems I and II and converting solar energy into a pmf for ATP synthesis. Electron transfer within cytb6 f occurs via the quinol (Q) cycle, which catalyses the oxidation of plastoquinol (PQH2) and the reduction of both plastocyanin (PC) and plastoquinone (PQ) at two separate sites via electron bifurcation. In higher plants, cytb6 f also acts as a redox-sensing hub, pivotal to the regulation of light harvesting and cyclic electron transfer that protect against metabolic and environmental stresses. Malone et al. 2019 presented a 3.6 Å resolution cryo-EM structure of the dimeric cytb6 f complex from spinach, which reveals the structural basis for operation of the Q cycle and its redox-sensing function. The complex contains up to three natively bound PQ molecules. The first, PQ1, is located in one cytb6 f monomer near the PQ oxidation site (Qp), adjacent to haem bp and chlorophyll a. Two conformations of the chlorophyll a phytyl tail were resolved, one that prevents access to the Qp site and another that permits it, supporting a gating function for the chlorophyll a involved in redox sensing. PQ2 straddles the intermonomer cavity, partially obstructing the PQ reduction site (Qn) on the PQ1 side and committing the electron transfer network to turnover at the occupied Qn site in the neighbouring monomer. A conformational switch involving the haem cn propionate promotes two-electron, two-proton reduction at the Qn site and avoids formation of the reactive intermediate semiquinone. The location of a tentatively assigned third PQ molecule is consistent with a transition between the Qp and Qn sites in opposite monomers during the Q cycle. The spinach cytb6 f structure therefore provides new insights into how the complex fulfils its catalytic and regulatory roles in photosynthesis (Malone et al. 2019). Cytochrome b6f (cytb6f) lies at the heart of the light-dependent reactions of oxygenic photosynthesis, where it serves as a link between photosystem II (PSII) and photosystem I (PSI) through the oxidation and reduction of the electron carriers plastoquinol (PQH2) and plastocyanin (Pc). A mechanism of electron bifurcation, known as the Q-cycle, couples electron transfer to the generation of a transmembrane proton gradient for ATP synthesis. Cytb6f catalyses the rate-limiting step in linear electron transfer, is pivotal for cyclic electron transfer and plays a key role as a redox-sensing hub involved in the regulation of light-harvesting, electron transfer and photosynthetic gene expression (Malone et al. 2021). Xiao et al. 2022 investigated the phytotoxicity of reduced graphene oxide (RGO), graphene oxide (GO) and amine-functionalized graphene (G-NH2) on Brassica napus L. RGO impaired photosynthesis mainly by decreasing the chlorophyll content and Rubisco activity. This effect of RGO could be due to its toxicity on sulfate transmembrane transporter and nitrogen metabolism, which ultimately led to nutrient imbalance. However, GO directly damaged the photosystem by disrupting the chloroplast structure, and a decrease in Rubisco activity indicated that GO also inhibits carbon fixation. Gene-level analysis demonstrated that GO has toxicity on the chloroplast membrane, photosystem, photosynthethic electron transport and F-type ATPase (Xiao et al. 2022). Regulation of the generation of reactive oxygen species during photosynthetic electron transport has been discussed (Krieger-Liszkay and Shimakawa 2022). Cyclic electron transfer and photoreduction of oxygen contribute to the size of the proton gradient. The yield of singlet oxygen production in photosystem II is regulated by changes in the midpoint potential of its primary quinone acceptor. In addition, numerous antioxidants inside the photosystems, the antenna and the thylakoid membrane quench or scavenge ROS (Krieger-Liszkay and Shimakawa 2022).
Example: Eukaryota Viridiplantae Cytochrome b6f complex of Arabidopsis thaliana
Proteins: petB (P56773) - Cytochrome b6 - Arabidopsis thaliana (Mouse-ear cress); petD (P56774) - Cytochrome b6-f complex subunit 4 - Arabidopsis thaliana (Mouse-ear cress); petC (Q9ZR03) - Cytochrome b6-f complex iron-sulfur subunit, chloroplastic - Arabidopsis thaliana (Mouse-ear cress); Q9SZY6 - Cytochrome b6f complex subunit - Arabidopsis thaliana; HCF164 (O23166) - Thioredoxin-like protein HCF164, chloroplastic - Arabidopsis thaliana (Mouse-ear cress)

Cytochrome b6/f complex, PetABCD of (cyt f; cyt b6, iron sulfur protein, and subunit 4, respectively, of 324, 215, 179, and 160 aas, respectively (Soo et al. 2017).
Example: Bacteria Cyanobacteria PetABCD of Synechococcus elongatus (strain PCC 7942) (Anacystis nidulans R2)
Substrates: hydron
Proteins: petA (Q31NV8) - Cytochrome f - Synechococcus elongatus (strain ATCC 33912 / PCC 7942 / FACHB-805) (Anacystis nidulans R2) - 2 TMS; petB (Q54711) - Cytochrome b6 - Synechococcus elongatus (strain ATCC 33912 / PCC 7942 / FACHB-805) (Anacystis nidulans R2) - 5 TMS - Cellular thylakoid membrane / Multi-pass membrane protein; petC (Q31NV7) - Cytochrome b6-f complex iron-sulfur subunit - Synechococcus elongatus (strain ATCC 33912 / PCC 7942 / FACHB-805) (Anacystis nidulans R2) - 1 TMS - Cellular thylakoid membrane / Single-pass membrane protein; petD (Q54710) - Cytochrome b6-f complex subunit 4 - Synechococcus elongatus (strain ATCC 33912 / PCC 7942 / FACHB-805) (Anacystis nidulans R2) - 3 TMS

The three component QcrABC cytochrome bc1 (bcc) complex. The bc1 complex catalyzes the oxidation of menaquinol and the reduction of a cytochrome c in the respiratory chain. The bc1 complex operates through a Q-cycle mechanism that couples electron transfer to generation of the proton gradient that drives ATP synthesis. QcrA is an iron-sulfur (2Fe-2S) protein of 353 aas and 3 central TMSs; QcrB is a cytochrom b protein that contains two quinone binding sites, one for oxidations, and one for reduction of 545 aas and 9 TMSs, while QcrC is a membrane-bound diheme c-type cytochrome with 269 aas and 2 TMSs, one N-terminal, and one C-terminal. QcrABC forms a complex with CtaCDEF (TC# 3.D.4.4.5), a cytochrome aa3 oxidase complex (Falke et al. 2018). This supercomplex is required for spore-specific nitrate reductase 1 activity (Falke et al. 2019).
Example: Bacteria Actinobacteria QcrABC of Streptomyces coelicolor
Substrates: hydron
Proteins: qcrA (Q9X807) - Cytochrome bc1 complex Rieske iron-sulfur subunit - Streptomyces coelicolor (strain ATCC BAA-471 / A3(2) / M145) - 3 TMS; qcrB (Q9X806) - Cytochrome bc1 complex cytochrome b subunit - Streptomyces coelicolor (strain ATCC BAA-471 / A3(2) / M145) - 8 TMS - Cell membrane / Multi-pass membrane protein; Q9X808 - Cytochrome bc1 complex cytochrome c subunit - Streptomyces coelicolor (strain ATCC BAA-471 / A3(2) / M145) - 2 TMS - Cell membrane / Multi-pass membrane protein

The Ubiquinol-cytochrome oxidase supercomplex with 8 subunits. In the mycobacterial electron-transport chain, respiratory complex III passes electrons from menaquinol to complex IV, which in turn reduces oxygen, the terminal acceptor. Electron transfer is coupled to transmembrane proton translocation. Wiseman et al. 2018 isolated, biochemically characterized, and determined the structure of the obligate III2IV2 supercomplex from Mycobacterium smegmatis. The supercomplex has quinol:O2 oxidoreductase activity without exogenous cytochrome c and includes a superoxide dismutase subunit that may detoxify reactive oxygen species produced during respiration. Menaquinone is bound in both the Qo and Qi sites of complex III. The complex III-intrinsic diheme cytochrome cc subunit, which functionally replaces both cytochrome c1 and soluble cytochrome c in canonical electron-transport chains, displays two conformations: one in which it provides a direct electronic link to complex IV and another in which it serves as an electrical switch interrupting the connection (Wiseman et al. 2018).
Example: Bacteria Actinobacteria The III2/IV2 supercomplex of Mycobacterium smegmatis
Substrates: hydron
Proteins: A0R050 - Cytochrome bc1 complex cytochrome c subunit - Mycobacterium smegmatis (strain ATCC 700084 / mc(2)155) - 2 TMS - Cell membrane / Multi-pass membrane protein; A0R0M4 - Cytochrome c oxidase subunit 1 - Mycobacterium smegmatis (strain ATCC 700084 / mc(2)155) - 12 TMS - Cell membrane / Multi-pass membrane protein; A0R056 - Cytochrome c oxidase polypeptide 4 - Mycobacterium smegmatis (strain ATCC 700084 / mc(2)155) - 4 TMS - Cell membrane; A0R057 - Cytochrome c oxidase subunit 2 - Mycobacterium smegmatis (strain ATCC 700084 / mc(2)155) - 3 TMS; A0R049 - Cytochrome c oxidase subunit 3 - Mycobacterium smegmatis (strain ATCC 700084 / mc(2)155) - 5 TMS; A0R051 - Ubiquinol-cytochrome c reductase iron-sulfur subunit - Mycobacterium smegmatis (strain ATCC 700084 / mc(2)155) - 3 TMS; A0R052 - Ubiquinol-cytochrome c reductase cytochrome b subunit - Mycobacterium smegmatis (strain ATCC 700084 / mc(2)155) - 8 TMS; A0R1B6 - Uncharacterized protein - Mycobacterium smegmatis (strain ATCC 700084 / mc(2)155) - 1 TMS
Structures: 6ADQ, 6HWH

Cytochrome b6f complex of 10 subunits, PetA, B, C1-3, D, E, G, J, L, M and N. It transports H+ and electrons across the membrane. Lipids contribute to the stability and activity of the enzyme complex (Bhaduri et al. 2019).
Example: Bacteria Cyanobacteria Cyt b6f of Nostoc sp. PCC7120 PetA, 333 aas PetB, 215 aas PetC3 = PetC4, 178 aas PetD, 160 aas PetE, 139 aas PetG, 37 aas PetJ, 111 aas PetL, 31 aas PetM, 34 aas PetN, 29 aas PetC1, 179 aas PetC2, 178 aa
Substrates: hydron, electron
Proteins: petA (Q93SW9) - Cytochrome f - Nostoc sp. (strain PCC 7120 / SAG 25.82 / UTEX 2576) - 2 TMS; petB (P0A384) - Cytochrome b6 - Nostoc sp. (strain PCC 7120 / SAG 25.82 / UTEX 2576) - 5 TMS; petC3 (P70758) - Cytochrome b6-f complex iron-sulfur subunit 3 - Nostoc sp. (strain PCC 7120 / SAG 25.82 / UTEX 2576) - 1 TMS - Cellular thylakoid membrane / Single-pass membrane protein; petD (Q93SX1) - Cytochrome b6-f complex subunit 4 - Nostoc sp. (strain PCC 7120 / SAG 25.82 / UTEX 2576) - 3 TMS - Cellular thylakoid membrane / Multi-pass membrane protein; petE (P46444) - Plastocyanin - Nostoc sp. (strain PCC 7120 / SAG 25.82 / UTEX 2576) - 1 TMS - Cellular thylakoid membrane / Peripheral membrane protein / Lumenal side; petG (P58246) - Cytochrome b6-f complex subunit 5 - Nostoc sp. (strain PCC 7120 / SAG 25.82 / UTEX 2576) - 1 TMS; petJ (P0A3X7) - Cytochrome c6 - Nostoc sp. (strain PCC 7120 / SAG 25.82 / UTEX 2576) - 1 TMS - Cellular thylakoid lumen; petL (Q8YVQ2) - Cytochrome b6-f complex subunit 6 - Nostoc sp. (strain PCC 7120 / SAG 25.82 / UTEX 2576) - 1 TMS; petM (P0A3Y1) - Cytochrome b6-f complex subunit 7 - Nostoc sp. (strain PCC 7120 / SAG 25.82 / UTEX 2576) - 1 TMS; petN (P61048) - Cytochrome b6-f complex subunit 8 - Nostoc sp. (strain PCC 7120 / SAG 25.82 / UTEX 2576) - 1 TMS - Cellular thylakoid membrane / Single-pass membrane protein; petC1 (Q93SX0) - Cytochrome b6-f complex iron-sulfur subunit 1 - Nostoc sp. (strain PCC 7120 / SAG 25.82 / UTEX 2576) - 1 TMS - Cellular thylakoid membrane / Single-pass membrane protein; petC2 (Q93SW8) - Cytochrome b6-f complex iron-sulfur subunit 2 - Nostoc sp. (strain PCC 7120 / SAG 25.82 / UTEX 2576) - 1 TMS - Cellular thylakoid membrane / Single-pass membrane protein
Structures: 2ZT9, 4H44, 4OGQ, 4GYD, 4H0J, 4H0K, 1TU2, 2CJ3

Cytochrome b6f complex including 11 subunits, A - K. CryoEM structures are known (Proctor et al. 2022).
Example: Bacteria Terrabacteria group Cytochrome b6f complex including 8 subunits, A - H. 7R0W_A, 222 aas and 5 TMSs 7R0W_B, 160 aas and 3 TMSs 7R0W_C, 328 aas and 2 TMSs, N- and C-terminal 7R0W_D, 192 aas and 1 N-terminal TMS 7R0W_E, 32 aas and 1 TMS 7R0W_F, 36 aas and 1 TMS 7R0W_G, 38 aas and 1 TMS 7R0W_H, 29 aas and 1 TM
Substrates: electron
Proteins: 7R0W_A - A Chain A, Cytochrome b6 - Synechocystis sp. PCC 6803 - 5 TMS; 7R0W_B - B Chain B, Cytochrome b6-f complex subunit 4 - Synechocystis sp. PCC 6803 - 3 TMS; 7R0W_C - C Chain C, Cytochrome f - Synechocystis sp. PCC 6803 - 2 TMS; 7R0W_D - D Chain D, Rieske domain, PetC - Synechocystis sp. PCC 6803 - 1 TMS; 7R0W_E - E Chain E, Cytochrome B6 - Synechocystis sp. PCC 6803 - 1 TMS; 7R0W_F - F Chain F, Cytochrome b6-f complex subunit 7 - Synechocystis sp. PCC 6803 - 1 TMS; 7R0W_G - G Chain G, Cytochrome b6-f complex subunit 5 - Synechocystis sp. PCC 6803 - 1 TMS; 7R0W_H - H Chain H, Cytochrome b6-f complex subunit 8 - Synechocystis sp. PCC 6803 - 1 TMS

Together, these records describe The Proton-translocating Quinol:Cytochrome c Reductase (QCR) Superfamily (TC 3.D.3).